Relations of Homo sapiens SLC43A3 in Comparative Toxicogenomics Database, through Pathway Commons

SLC43A3 is affected by (-)-epigallocatechin 3-gallate [PMID 22079256]; 5-aza-2'-deoxycytidine [PMID 19194470]; 6alpha-methylprednisolone [PMID 19192274]; Arsenic [PMID 32525701]; N(alpha)-methyl-L-tryptophan [PMID 31054353]; acrolein [PMID 32699268, 32845096]; acrylamide [PMID 32763439]; aflatoxin B1 [PMID 22100608]; all-trans-retinoic acid [PMID 16249480]; alpha-pinene [PMID 32699268]; arsenite(3-) [PMID 23974009]; benzo[a]pyrene [PMID 27901495]; bisphenol A [PMID 25181051, 26063408, 27685785, 29275510, 30816183, 32528016 and 2 more]; bortezomib [PMID 20977926]; butanal [PMID 26079696]; cadmium atom [PMID 35301059]; calcitriol [PMID 16002434]; copper(II) sulfate [PMID 19549813]; cyclosporin A [PMID 27989131]; cytarabine [PMID 19194470]; disodium selenite [PMID 18175754]; doxorubicin [PMID 29803840]; entinostat [PMID 27188386]; gemcitabine [PMID 17039268]; gold molecular entity [PMID 34973136].
SLC43A3 is affected by isobutanol [PMID 29432896]; methylmercury chloride [PMID 28001369]; nickel atom [PMID 24768652, 25583101]; nickel sulfate [PMID 16780908, 22714537]; ozone [PMID 32699268, 32845096, 35430440]; paracetamol [PMID 21420995]; pentanal [PMID 26079696]; perfluorononanoic acid [PMID 25812627]; perfluorooctanoic acid [PMID 25812627]; potassium chromate [PMID 22079256]; prednisolone [PMID 19192274]; sodium arsenite [PMID 25879800, 29319823]; temozolomide [PMID 31758290]; valproic acid [PMID 17292431, 23179753, 25979313, 28001369, 29154799]; volatile organic compound [PMID 32699268].